Protoporphyrin-IX biosynthesis in Novosphingobium aromaticivorans (strain ATCC 700278 / DSM 12444 / CCUG 56034 / CIP 105152 / NBRC 16084 / F199)

Class: Porphyrin-containing compound metabolism

Sub-pathway: coproporphyrinogen-III from 5-aminolevulinate
Step 4 of 4: Uroporphyrinogen decarboxylase, gene hemE (Saro_0118), UniProt Q2GC56, EC 4.1.1.37
  uroporphyrinogen III + 4 H(+) = coproporphyrinogen III + 4 CO2 [RHEA:19865]
  Location: Cytoplasm
  Function: Catalyzes the decarboxylation of four acetate groups of uroporphyrinogen-III to yield coproporphyrinogen-III.
  Evidence for the pathway: by sequence model
